# AT3G45070, sulfotransferase 5 (Arabidopsis thaliana)

Lipid-related gene in the LIPID MAPS Proteome Database (LMP010095). Gene ID 823642. UniProt Q9M1V2.

Alternate names: sulfotransferase 5
EC Number: 2.8.2.-
Biophysicochemical Properties: Kinetic parameters: KM=2 uM for kaempferol 3-sulfate {ECO:0000269 PubMed:17095238}; KM=6 uM for isorhamnetin {ECO:0000269 PubMed:17095238}; KM=3.2 uM for kaempferol {ECO:0000269 PubMed:17095238}; KM=11 uM for galangin {ECO:0000269 PubMed:17095238}; KM=1.5 uM for quercetin {ECO:0000269 PubMed:17095238}; KM=5.1 uM for apigenin 4'-sulfate {ECO:0000269 PubMed:17095238}; KM=51 uM for apigenin {ECO:0000269 PubMed:17095238}; KM=40.6 uM for chrysin {ECO:0000269 PubMed:17095238}; KM=26 uM for 7-hydroxyflavone {ECO:0000269 PubMed:17095238}; KM=1 uM for 3'-phospho-5'-adenylyl sulfate {ECO:0000269 PubMed:17095238}; Vmax=286 pmol/sec/mg enzyme with kaempferol 3-sulfate as substrate {ECO:0000269 PubMed:17095238}; Vmax=232 pmol/sec/mg enzyme with isorhamnetin as substrate {ECO:0000269 PubMed:17095238}; Vmax=116 pmol/sec/mg enzyme with kaempferol as substrate {ECO:0000269 PubMed:17095238}; Vmax=270 pmol/sec/mg enzyme with galangin as substrate {ECO:0000269 PubMed:17095238}; Vmax=24 pmol/sec/mg enzyme with quercetin as substrate {ECO:0000269 PubMed:17095238}; Vmax=45 pmol/sec/mg enzyme with apigenin 4'-sulfate as substrate {ECO:0000269 PubMed:17095238}; Vmax=370 pmol/sec/mg enzyme with apigenin as substrate {ECO:0000269 PubMed:17095238}; Vmax=156 pmol/sec/mg enzyme with chrysin as substrate {ECO:0000269 PubMed:17095238}; Vmax=91 pmol/sec/mg enzyme with 7-hydroxyflavone as substrate {ECO:0000269 PubMed:17095238}; pH dependence: Optimum pH is 7.5. {ECO:0000269 PubMed:17095238};
Function: Sulfotransferase that utilizes 3'-phospho-5'-adenylyl sulfate (PAPS) as sulfonate donor to specifically catalyze the sulfate conjugation of flavones and flavonols. Strictly specific for the position 7. Substrate preference is kaempferol 3-sulfate > isorhamnetin > kaempferol. {ECO:0000269 PubMed:17095238}.
Induction: Up-regulated by trans-zeatin, but not by cold, heat, hypoxia, salt stress, auxins, gibberellins, wounding, etiolation and salicylic acid or methyl jasmonate treatments. {ECO:0000269 PubMed:17095238}.
Similarity: Belongs to the sulfotransferase 1 family. {ECO:0000305}.
Subcellular Location: Cytoplasm {ECO:0000250}.
Tissue Specificity: Expressed in inflorescence stems, roots and siliques. {ECO:0000269 PubMed:17095238}.
BioCyc pathways: brassinosteroids inactivation
Reactome pathways: Biological oxidations; Cytosolic sulfonation of small molecules; Phase II conjugation
GO function: flavonoid sulfotransferase activity (IDA); sulfotransferase activity (IDA)
GO process: flavonoid metabolic process (IDA)
GO component: cytoplasm (IEA)
Domains: P-loop containing nucleoside triphosphate hydrolase; Sulfotransferase domain